MNXR168572: reaction in the MetaNetX namespace

Reaction: a 1,2-diacyl-sn-glycero-3-phosphocholine (MNXM1364390) + a 2-acylglycerol (MNXM734332) = a monoacyl-sn-glycero-3-phosphocholine (MNXM151802) + a 1,2-diacylglycerol (MNXM738568)
Not balanced or not checked.

The same reaction in each source database:
- Rhea 44824: a 2-acylglycerol + a 1,2-diacyl-sn-glycero-3-phosphocholine = a monoacyl-sn-glycero-3-phosphocholine + a 1,2-diacylglycerol
